Possible Homo sapiens genes, matched automatically to the figure's text: SMO, GLI1, SUFU, LRP5, LRP6, APC, CCND2, TG

Caption: (A) Graphical representation of normal functioning of Notch signaling pathway and its importance in controlling cellular and developmental processes. (B) Schematic illustration of Hedgehog pathway: The left side demonstrates inactivation of the HH signaling pathway without HH ligand. The right side demonstrates the active HH signaling pathway after binding with the HH ligand. (C) Schematic representation of WNT pathway: The left side demonstrates WNT pathway deactivation in the absence of WNT ligands. The right side demonstrates activation of the WNT signaling pathway when the WNT ligand binds to the FZD receptor. Adopted with permission from 59, Copyrights 2022 ELSEVIER
Paper: Inorganic and hybrid nanomaterials for NIR-II fluorescence imaging-guided therapy of Glioblastoma and perspectives. Zhigang Li, et al. Theranostics. 2025;15(12). PMC12068291, F2
Pathway figure: Graphical representation of normal functioning of Notch signaling pathway and its importance in controlling cellular and developmental processes
